Reaction: 4-(Methylnitrosamino)-1-(3-pyridyl)-1-butanol + Oxygen + NADPH + H+ <=> alpha-[3-[(Hydroxymethyl)nitrosoamino]propyl]-3-pyridinemethanol + H2O + NADP+
KEGG reaction R09425

Equation
4-(Methylnitrosamino)-1-(3-pyridyl)-1-butanol + Oxygen + NADPH + H+ <=> alpha-[3-[(Hydroxymethyl)nitrosoamino]propyl]-3-pyridinemethanol + H2O + NADP+

Compounds
* H2O (C00001, H2O)
* NADPH (C00005, C21H30N7O17P3)
* NADP+ (C00006, C21H29N7O17P3)
* Oxygen (C00007, O2)
* H+ (C00080, H)
* 4-(Methylnitrosamino)-1-(3-pyridyl)-1-butanol (C19574, C10H15N3O2)
* alpha-[3-[(Hydroxymethyl)nitrosoamino]propyl]-3-pyridinemethanol (C19580, C10H15N3O3)

Substrate-product pairs
* NADPH / NADP+ (RC00001)
* 4-(Methylnitrosamino)-1-(3-pyridyl)-1-butanol / alpha-[3-[(Hydroxymethyl)nitrosoamino]propyl]-3-pyridinemethanol (RC02530)

Pathways
* Metabolism of xenobiotics by cytochrome P450 (map00980)

Enzymes
* unspecific monooxygenase (EC 1.14.14.1)
* (EC 1.14.14.-)

Orthologs
* cytochrome P450 family 2 subfamily A6 (CYP2A6, K17683): human CYP2A6, CYP2A7
* cytochrome P450 family 2 subfamily A13 (CYP2A13, K17685): human CYP2A13

Comment
* CYP2A6, CYP2A13
